Compound: Ponceau 3R
KEGG compound C19293

[Properties]
- Formula: C19H16N2O7S2. 2Na
- Exact mass: 494.0194
- Mol weight: 494.45

[Cross-references]
- CAS: 3564-09-8
- PubChem: 124489965
- ChEBI: 82368
